Complex: SNARE complex (Stx1a, Napa, Snap25, Vamp2, Nsf)
Species: Rattus norvegicus
Database: CORUM
Description: SNARE (N-ethylmaleimide-sensitive factor attachment protein receptor) complexes are responsible for membrane fusion in the secretory pathway.
Functions: vesicle fusion; synaptic vesicle transport; synaptic vesicle exocytosis
Cell line: adipose tissue
Purification: coimmunoprecipitation
Reference: PMID 9267032

Subunits (5):
- Napa (NSF attachment protein alpha): Alpha-soluble NSF attachment protein
- Nsf (N-ethylmaleimide sensitive factor, vesicle fusing ATPase): Vesicle-fusing ATPase
- Snap25 (synaptosome associated protein 25): Synaptosomal-associated protein 25
- Stx1a (syntaxin 1A): Syntaxin-1A
- Vamp2 (vesicle-associated membrane protein 2): Vesicle-associated membrane protein 2
